KRT19: pathway-derived functional interactions
Reactome functional interaction network. Organism: Homo sapiens.

KRT19 is acted on by [activation] MAPK11, MAPK14.
KRT19 is acted on by [expression control] EP300, ESR1, FOXA1, GATA3, RARA, RARB, SP1.
KRT19 is functionally linked, without direction, to [same complex, shared input] KRT1, KRT2, KRT3, KRT4, KRT5, KRT6A, KRT6B, KRT6C, KRT7, KRT71, KRT72, KRT73, KRT74, KRT75, KRT76, KRT77, KRT78, KRT79, KRT8, KRT80, KRT81, KRT82, KRT83, KRT84, KRT85, KRT86.